EC 6.2.1.77: L-lysine--[L-lysyl-carrier protein] ligase

Class: Ligases (EC 6.-.-.-) > Forming carbon-sulfur bonds (EC 6.2.-.-) > Acid--thiol ligases (EC 6.2.1.-)
Reaction catalysed:
- holo-[peptidyl-carrier protein] + L-lysine + ATP = L-lysyl-[peptidyl-carrier protein] + AMP + diphosphate
Rhea reactions: holo-[peptidyl-carrier protein] + L-lysine + ATP = L-lysyl-[peptidyl-carrier protein] + AMP + diphosphate (RHEA:82147)
Comments:
- The adenylation domain of the enzyme catalyzes the activation of L-lysine to (L-lysyl)adenylate, followed by the transfer of the activated compound to the free thiol of a phosphopantetheine arm of a peptidyl-carrier protein domain.
- The peptidyl-carrier protein domain may be part of the same protein (as in the case of ScoA), or of a different protein. This activity is often found as part of a larger non-ribosomal peptide synthase.
Cofactors recorded on its proteins: pantetheine 4'-phosphate (3)

Swiss-Prot proteins (3 in 3 organisms):
- Mycobacterium marinum (strain ATCC BAA-535 / M): mmaA (B2HKL9)
- Mycobacterium tuberculosis (strain ATCC 25618 / H37Rv): nrp (Q10896)
- Streptomyces coeruleorubidus: scoA (P0DX16)
